Text mining of the figure suggests these Homo sapiens genes: JAK1, JAK3, STAT3
Text mining of the figure suggests these Mus musculus genes: Sh2, Jak1, Jak3, Stat3, ras

Caption: IL-15 is transpresented in association of IL-15 Rα to the IL-2 receptor β and γc subunits, leading to phosphorylation and activation of Janus kinase 1 (Jak1) and Jak3, respectively. Activated Jak1 and Jak3 result in phosphorylation and activation of signal transducer and activator of transcription 3 (STAT3) and STAT5.
Paper: Immunobiology of the IL-15-IL-15Rα Complex as an Antitumor and Antiviral Agent. Yin Guo, et al. Cytokine Growth Factor Rev. ;38:10-21. PMC5705392, F2
Pathway figure: Immunobiology of the IL-15-IL-15RA Complex as an Antitumor and Antiviral Agent
